Organism: Homo sapiens

Regulation collected from pathway and interaction resources:
MAPKAPK2 (MAP kinase-activated protein kinase 2) acts on [this gene product] [PhosphoSite, REACH, Sparser; PMID 29523821, 34295816]
Signalling regulators without a cited paper, each acts on [this gene product]: AURKB [HPRD, PhosphoSite, iPTMnet, phosphoELM]
Signalling regulators without a cited paper, each activates [this gene product]: CCNT1, CCNT2, CDK9, CTDP1 [Wang]
Phosphorylation at Ser51 by MAPKAPK2 [PhosphoSite, Sparser; PMID 29523821]
Phosphorylation at Ser115 by MAPKAPK2 [PhosphoSite, REACH; PMID 34295816]
Phosphorylation at Ser131 by AURKB [HPRD, PhosphoSite, phosphoELM]
Phosphorylation at Ser251 by MAPKAPK2 [PhosphoSite]
Binding partners, no direction known: NCOR1 [HPRD, SPIKE; PMID 14667819, 16713569]; NELFA [HINT, Wang; PMID 12612062, 26496610, 33961781]; NELFB [HINT, HPRD, HuRI, IntAct, Lit-BM-17, SPIKE, Wang; PMID 10199401, 12612062, 15342491, 26496610, 33961781, 36869814, 38401543, 14667819, 20211142, 26186194, 17145710]; NELFCD [HINT, SPIKE, Wang; PMID 12612062, 33961781, 17353931]; VAMP3 [HPRD, SPIKE; PMID 16169070]; YWHAG [HINT, IntAct, SPIKE; PMID 17353931, 36931259, 17145710]

Intercellular roles and location: intracellular

Target: NELFE
Identifier: P18615
Protein name: Negative elongation factor E